Metabolomics Approach to Sulforaphane Efficacy in Secondhand Smoking-Induced Pulmonary Damage in Mice
A Metabolomics Approach to Sulforaphane Efficacy in Secondhand Smoking-Induced Pulmonary Damage in Mice. Hongyoon Kim, et al. Metabolites. 2022 Jun;12(6):518. PMC9227370, F8

Expected serum metabolic pathway by second-hand smoke exposure. Error bars are expressed as S.D. *, p < 0.05.
